Curated chemical-gene interactions, Comparative Toxicogenomics Database
Organism: Homo sapiens

Interactions in context:
- CAT protein affects the susceptibility to the compound (PMID 2943713)

Compound: Etanidazole (MeSH D017341)
